A KEGG ortholog group

Pathways
Nucleocytoplasmic transport (map03013)

Functional classification
KEGG Orthology (KO) > Brite Hierarchies > Protein families: genetic information processing > Messenger RNA biogenesis
Messenger RNA biogenesis > Eukaryotic type > mRNA surveillance and transport factors > Transport factors > Nuclear pore complex

The ortholog described above: nucleoporin NUP145
KEGG ortholog K18720
Symbol: NUP145

Genes in model organisms
Saccharomyces cerevisiae (budding yeast): NUP145

Cross-references
GO: 0005487 0017056
TC: 1.I.1.1

References
Fabre E et al. Nup145p is required for nuclear export of mRNA and binds homopolymeric RNA in vitro via a novel conserved motif. Cell 78:275-89 (1994) PMID:8044840
